# XylR regulon

Organism: Bacteroides fragilis NCTC 9343
Source: RegPrecise 3
Regulator type: Transcription factor
Regulation mode: repressor
Size: 4 genes in 1 operons
Method: comparative genomics reconstruction; positions are relative to the first gene's start codon

Regulated operons:
- xylR-xylB-xylA-xylE. Sites: CATACCCTATAAAATACAATAAG at -280 (score 5.4); CTTTCTGTACTTTCTACAATTAC at -197 (score 5.1); CATATTGTTATCGATACAATAAG at -150 (score 5.7); CTTAGTGTAAAATTTACGATATG at -117 (score 5.4). Genes: xylR (BF2354): Predicted regulator of xylose utilization, NrtR family; xylB (BF2355): Xylulose kinase (EC 2.7.1.17); xylA (BF2356): Xylose isomerase (EC 5.3.1.5); xylE (BF2357): D-xylose proton-symporter XylE.

Biological process: Xylose utilization
Effector: Xylose
Regulator family: NrtR
Regulator locus tag: BF2354
Regulog: XylR - Bacteroidaceae
